A KEGG ortholog group

Pathways:
RNA polymerase (map03020)

Functional classification:
KEGG Orthology (KO) > Brite Hierarchies > Protein families: genetic information processing > Transcription machinery
Enzymes > 2. Transferases > 2.7  Transferring phosphorus-containing groups > 2.7.7  Nucleotidyltransferases > 2.7.7.6  DNA-directed RNA polymerase
Transcription machinery > Prokaryotic type > Archaeal type > RNA polymerase > Core subunits
RNA polymerases [br01611.html] > RNA polymerases in prokaryotes and eukaryotes

The ortholog described above: DNA-directed RNA polymerase subunit F
KEGG ortholog K03051
Symbol: rpoF
EC: 2.7.7.6

Cross-references:
COG: COG1460
GO: 0003899

References:
Darcy TJ et al. Methanobacterium thermoautotrophicum RNA polymerase and transcription in vitro. J Bacteriol 181:4424-9 (1999) PMID:10400604 [M.thermoautotrophicum]
Hirata A and Murakami KS. Archaeal RNA polymerase. Curr Opin Struct Biol 19:724-31 (2009) doi:10.1016/j.sbi.2009.10.006
